CNDP2 suppresses obesity by catalyzing the synthesis of Lac-Phe
Carnosine Dipeptidase(Cndp): An emerging therapeutic target for metabolic diseases and cancers. Liang Zhou, et al. Genes Dis. 2026 Jan;13(1). PMC12519243, F1

CNDP2 suppresses obesity by catalyzing the synthesis of Lac-Phe. The solid lines represent validated pathways, and the dashed lines represent hypothesized pathways
